MetR regulon
Shewanella woodyi ATCC 51908, RegPrecise 3

Biological process: Methionine biosynthesis
Effector: Homocysteine
Regulator family: LysR
Regulator locus tag: Swoo_3732
Regulog: MetR - Shewanellaceae
Regulator type: Transcription factor
Regulation mode: activator (repressor)
Size: 2 genes in 2 operons
Method: comparative genomics reconstruction; positions are relative to the first gene's start codon

Regulated operons:
Operon metR
  Sites: ATGAGCAAAATTCAG at -192 (score 4.3); GGGAATAGATTTCAA at -59 (score 3.8); ATGAGTGAAACTCAT at -37 (score 4.5)
  metR (Swoo_3732): Homocysteine-responsive transcriptional regulator of methionine metabolism, LysR family
Operon glyA
  Site: GTGAGTCATGTTCAT at -119 (score 4.1)
  glyA (Swoo_1380): Serine hydroxymethyltransferase (EC 2.1.2.1)
